RHEA:42848: 8-demethyltetracenomycin C L-rhamnosyltransferase

Enzyme classification: EC 2.4.1.331, 8-demethyltetracenomycin C L-rhamnosyltransferase
Equation: 8-demethyltetracenomycin C + dTDP-beta-L-rhamnose = 8-demethyl-8-alpha-L-rhamnosyl-tetracenomycin C + dTDP + H(+)
Left side:
- 8-demethyltetracenomycin C: CHEBI:31144; formula C22H18O11, charge 0; SMILES COC(=O)c1c(O)cc2cc3c(c(O)c2c1C)C(=O)[C@]1(O)C(=O)C=C(OC)[C@@H](O)[C@]1(O)C3=O
- dTDP-beta-L-rhamnose [dTDP-6-deoxy-β-L-mannose(2−)]: CHEBI:57510; formula C16H24N2O15P2, charge -2; SMILES Cc1cn([C@H]2C[C@H](O)[C@@H](COP(=O)([O-])OP(=O)([O-])O[C@H]3O[C@@H](C)[C@H](O)[C@@H](O)[C@H]3O)O2)c(=O)[nH]c1=O
Right side:
- 8-demethyl-8-alpha-L-rhamnosyl-tetracenomycin C [8-demethyl-8-(α-L-rhamnosyl)tetracenomycin C]: CHEBI:78283; formula C28H28O15, charge 0; SMILES COC(=O)c1c(O[C@@H]2O[C@@H](C)[C@H](O)[C@@H](O)[C@H]2O)cc2cc3c(c(O)c2c1C)C(=O)[C@]1(O)C(=O)C=C(OC)[C@@H](O)[C@]1(O)C3=O
- dTDP [dTDP(3−)]: CHEBI:58369; formula C10H13N2O11P2, charge -3; SMILES Cc1cn([C@H]2C[C@H](O)[C@@H](COP(=O)([O-])OP(=O)([O-])[O-])O2)c(=O)[nH]c1=O
- H(+) [hydron]: CHEBI:15378; formula H, charge 1; SMILES [H+]
Reaction SMILES (left to right): COC(=O)C1=C(C)C2=C(O)\C3=C(\C=C/2C=C1O)C(=O)[C@@]1(O)[C@H](O)C(OC)=CC(=O)[C@@]1(O)C3=O.CC1=CN([C@H]2C[C@H](O)[C@@H](COP(=O)([O-])OP(=O)([O-])O[C@H]3O[C@@H](C)[C@H](O)[C@@H](O)[C@H]3O)O2)C(=O)NC1=O>>COC(=O)C1=C(C)C2=C(O)/C3=C(/C=C/2C=C1O[C@@H]1O[C@@H](C)[C@H](O)[C@@H](O)[C@H]1O)C(=O)[C@@]1(O)[C@H](O)/C(OC)=C\C(=O)[C@@]1(O)C3=O.CC1=CN([C@H]2C[C@H](O)[C@@H](COP(=O)([O-])OP(=O)([O-])[O-])O2)C(=O)NC1=O.[H+]
Status: approved, chemically balanced.
Cross-references: MetaCyc RXN-15406; KEGG R10955

Enzymes curated in Swiss-Prot (1 proteins, 1 organisms):
- Streptomyces olivaceus: elmGT, Elloramycin glycosyltransferase ElmGT (Q9F2F9; experimental; PMID:11306350)

Literature: PMID:11306350
